Relations of Homo sapiens BET1P1 in Comparative Toxicogenomics Database, through Pathway Commons

BET1P1 is affected by benzo[a]pyrene [PMID 27901495].